Glucose-1-phosphate adenylyltransferase (glgC, b3430, UniProt P0A6V1); also called ADP-glucose pyrophosphorylase, ADPGlc PPase, ADP-glucose synthase

Organism: Escherichia coli K-12 MG1655
EC: 2.7.7.27
General function: Involved in glycogen biosynthetic process
Specific function: ATP + alpha-D-glucose 1-phosphate = diphosphate + ADP-glucose

Reactions:
Alpha-D-glucose 1-phosphate + Adenosine triphosphate => ADP-Glucose + Pyrophosphate
Alpha-D-glucose 1-phosphate + Adenosine triphosphate + Hydrogen ion => ADP-Glucose + Pyrophosphate

Pathways:
Amino sugar and nucleotide sugar metabolism II (PW000887); Secondary metabolites: Trehalose Biosynthesis and Metabolism (PW000968); Starch and sucrose metabolism (PW000941)

Metabolites:
Adenosine triphosphate; ADP-Glucose; alpha-D-Glucose 1,6-bisphosphate; Glucose 1-phosphate; Hydrogen ion; Pyrophosphate

Gene Ontology:
Function: adenylyltransferase activity; catalytic activity; glucose-1-phosphate adenylyltransferase activity; nucleotidyltransferase activity; transferase activity; transferase activity, transferring phosphorus-containing groups
Process: alcohol metabolic process; biosynthetic process; glucose metabolic process; glycogen biosynthetic process; glycogen metabolic process; hexose metabolic process; metabolic process; monosaccharide metabolic process; small molecule metabolic process

References:
PMID 6300111, PMID 9278503, PMID 1339262, PMID 16738553, PMID 1648099, PMID 2543670, PMID 2844780, PMID 8385906, PMID 1320612, PMID 359552